condensin complex subunit 1
KEGG ortholog K06677
Symbol: YCS4, CNAP1, CAPD2

Pathways:
* Cell cycle - yeast (map04111)

Diseases:
* Primary microcephaly (H00269)

Functional classification:
* KEGG Orthology (KO) > Brite Hierarchies > Protein families: genetic information processing > Chromosome and associated proteins
* Chromosome and associated proteins > Eukaryotic type > Chromosome condensation proteins > Condensin I

Genes in model organisms:
* Homo sapiens (human): NCAPD2
* Mus musculus (house mouse): Ncapd2
* Drosophila melanogaster (fruit fly): Cap-D2
* Caenorhabditis elegans (nematode): dpy-28
* Saccharomyces cerevisiae (budding yeast): YCS4
* Arabidopsis thaliana (thale cress): AT3G57060
* Rattus norvegicus (rat): Ncapd2
* Danio rerio (zebrafish): ncapd2
* Schizosaccharomyces pombe (fission yeast): cnd1
* Oryza sativa japonica (Japanese rice): 4344170

References:
* Kimura K et al. Chromosome condensation by a human condensin complex in Xenopus egg extracts. J Biol Chem 276:5417-20 (2001) doi:10.1074/jbc.C000873200
* Bhalla N et al. Mutation of YCS4, a budding yeast condensin subunit, affects mitotic and nonmitotic chromosome behavior. Mol Biol Cell 13:632-45 (2002) doi:10.1091/mbc.01-05-0264
